cyp11c1 Drer immature gonad to testis and mating behavior ZDB-PUB-200403-205
GO-CAM causal activity model. Organism: Danio rerio.
Gene products: cyp11c1

Activities:
1. activity of cyp11c1 [PMID 32222764]
   is causally upstream of or within male gonad development [PMID 32222764]

2. activity of cyp11c1 [PMID 32222764]
   is causally upstream of or within mating behavior [PMID 32222764]